7-[(3S)-3-amino-3-carboxypropyl]wyosine(37) in tRNA(Phe) (cpd41957) in ModelSEED biochemistry

Formed in:
- S-Adenosyl-L-methionine + 4-demethyl-7-[(3S)-3-amino-3-carboxypropyl]wyosine(37) in tRNA(Phe) <=> S-Adenosyl-homocysteine + H+ + 7-[(3S)-3-amino-3-carboxypropyl]wyosine(37) in tRNA(Phe) (rxn50529)
Consumed in:
- S-Adenosyl-L-methionine + 7-[(3S)-3-amino-3-carboxypropyl]wyosine(37) in tRNA(Phe) <=> S-Adenosyl-homocysteine + 7-[(3S)-(3-amino-3-methoxycarbonyl)propyl]wyosine(37) in tRNA(Phe) (rxn50567)
- O2 + 2-Oxoglutarate + 7-[(3S)-3-amino-3-carboxypropyl]wyosine(37) in tRNA(Phe) <=> CO2 + Succinate + 7-(2-hydroxy-3-amino-3-carboxypropyl)wyosine(37) in tRNA(Phe) (rxn50738)